MNXR174297: dolichol phosphoglucose phosphodiesterase

Reaction: beta-D-glucose + H(+) + C80 dolichol phosphate = a dolichyl beta-D-glucosyl phosphate + H2O
Mass and charge balanced.
Compounds:
- beta-D-glucose (MNXM1364060; chebi:15903), C6H12O6, charge 0, SMILES OC[C@H]1O[C@@H](O)[C@H](O)[C@@H](O)[C@@H]1O
- H(+) (MNXM1; mnx:PROTON), H, charge 1, SMILES [H+]
- C80 dolichol phosphate (MNXM731232; metacycM:CPD-17833), C80H131O4P, charge -2, SMILES CC(C)=CCC/C(C)=C/CC/C(C)=C/CC/C(C)=C\CC/C(C)=C\CC/C(C)=C\CC/C(C)=C\CC/C(C)=C\CC/C(C)=C\CC/C(C)=C\CC/C(C)=C\CC/C(C)=C\CC/C(C)=C\CC/C(C)=C\CC/C(C)=C\CCC(C)CCOP(=O)([O-])[O-]
- a dolichyl beta-D-glucosyl phosphate (MNXM728545; metacycM:CPD-166), C86H142O9P, charge -1, SMILES CC(C)=CCC/C(C)=C/CC/C(C)=C/CC/C(C)=C\CC/C(C)=C\CC/C(C)=C\CC/C(C)=C\CC/C(C)=C\CC/C(C)=C\CC/C(C)=C\CC/C(C)=C\CC/C(C)=C\CC/C(C)=C\CC/C(C)=C\CC/C(C)=C\CCC(C)CCOP(=O)([O-])O[C@@H]1O[C@H](CO)[C@@H](O)[C@H](O)[C@H]1O
- H2O (WATER; mnx:WATER), H2O, charge 0, SMILES [H]O[H]
EC numbers: 3.1.4.48 (dolichylphosphate-glucose phosphodiesterase)

The same reaction in each source database:
- ModelSEED rxn17877 (dolichol phosphoglucose phosphodiesterase; 3.1.4.48-RXN.c; Dol-P-Glc phosphodiesterase; dolichyl-beta-D-glucosyl-phosphate dolichylphosphohydrolase; dolichylphosphate-glucose phosphodiesterase): H2O + CPD-166 = H+ + beta-D-Glucose + DOLICHOLP
